NADH-ubiquinone oxidoreductase chain 2 (gene ND2, UniProt Q45M46, BMDBP00306)

Organism: Bos taurus
Type: enzyme
General function: Energy production and conversion
Specific function: Core subunit of the mitochondrial membrane respiratory chain NADH dehydrogenase (Complex I) that is believed to belong to the minimal assembly required for catalysis. Complex I functions in the transfer of electrons from NADH to the respiratory chain. The immediate electron acceptor for the enzyme is believed to be ubiquinone.

Associated metabolites
Ubiquinol; QH2; NADH; Ubiquinone; Ubiquinol-6